MNXR200189: reaction in the MetaNetX namespace

Reaction: 2 5'-deoxyadenosine (MNXM1103313) + an antiparallel glycerol dibiphytanyl glycerol tetraether phospholipid (MNXM1562707) + 2 L-methionine (MNXM738804) + Acceptor (MNXM8975) = 2 S-adenosyl-L-methionine (MNXM1363767) + an antiparallel glycerol trialkyl glycerol tetraether phospholipid (MNXM1562708) + a reduced two electron carrier (MNXM36)
Not balanced or not checked.
Compounds:
- 5'-deoxyadenosine (MNXM1103313; chebi:17319), C10H13N5O3, charge 0, SMILES C[C@H]1O[C@@H](N2C=NC3=C2N=CN=C3N)[C@H](O)[C@@H]1O
- an antiparallel glycerol dibiphytanyl glycerol tetraether phospholipid (MNXM1562707; metacycM:Antiparallel-GDGT-Phospholipids), C6H10O12P2*6, charge -2, SMILES [*]OP(=O)([O-])OC[C@@H]1CO[*][*]O[C@H](COP(=O)([O-])O[*])CO[*][*]O1
- L-methionine (MNXM738804; chebi:57844), C5H11NO2S, charge 0, SMILES CSCC[C@H]([NH3+])C(=O)[O-]
- Acceptor (MNXM8975; keggC:C00028)
- S-adenosyl-L-methionine (MNXM1363767; chebi:59789), C15H23N6O5S, charge 1, SMILES C[S+](CC[C@H]([NH3+])C(=O)[O-])C[C@H]1O[C@@H](N2C=NC3=C2N=CN=C3N)[C@H](O)[C@@H]1O
- an antiparallel glycerol trialkyl glycerol tetraether phospholipid (MNXM1562708; metacycM:Antiparallel-GTGTs), C6H10O12P2*6, charge -2, SMILES [*]OC[C@@H](COP(=O)([O-])O[*])O[*][*]OC[C@@H](COP(=O)([O-])O[*])O[*]
- a reduced two electron carrier (MNXM36; metacycM:Donor-H2), H4*, charge 0, SMILES [H][*]([H])([H])[H]

The same reaction in each source database:
- MetaCyc RXN-23651: an antiparallel glycerol trialkyl glycerol tetraether phospholipid + 2 S-adenosyl-L-methionine + a reduced two electron carrier => an antiparallel glycerol dibiphytanyl glycerol tetraether phospholipid + 2 L-methionine + 2 5'-deoxyadenosine + 2 H+ + an oxidized electron carrier
